Candidate Homo sapiens genes, from OCR of the figure and alias matching: FOLH1, SH2B1, FOLH1B, PSMA1, PSMA2, PSMA3, PSMA4, PSMA5, PSMA6, PSMA7, PSMA8, PSMB1, PSMB10, PSMB2, PSMB3, PSMB4, PSMB5, PSMB6, PSMB7, PSMB8, PSMB9, PSMC1, PSMC2, PSMC3, PSMC4, PSMC5, PSMC6, PSMD1, PSMD10, PSMD11, PSMD12, PSMD13, PSMD14, PSMD2, PSMD3, PSMD4, PSMD5, PSMD6, PSMD7, PSMD8, PSMD9, PSME1, PSME2, PSME3, PSMF1, SEM1, USP5, NFE2L1, HNF1A, TCF7

Caption: Proposed TCF11/Nrf1-dependent cellular adaptive mechanism. (A) Under unstressed conditions, protein synthesis and protein degradation/recycling are balanced, maintaining protein homeostasis. TCF11/Nrf1 resides in the ER membrane and is degraded by the ERAD pathway. (B) Cytotoxic stress leads to increased levels of oxidative damaged or misfolded proteins and therefore requires adaptation of the protein homeostasis for efficient clearance. To effectuate the increase in the proteolytic requirement, TCF11/Nrf1 is retrotranslocated and transferred to the nucleus. There, it binds to the ARE region of the promoter of proteasome subunit genes, thereby inducing their expression. The increased expression of the proteasome subunits finally results in an upregulation of newly synthesized active proteasome complexes, increasing the degradation capacity of the cell. ARE, antioxidant response elements.
Paper: TCF11/Nrf1-Mediated Induction of Proteasome Expression Prevents Cytotoxicity by Rotenone. Franziska Sotzny, et al. Antioxid Redox Signal. 2016 Dec 1;25(16):870-885. PMC6445217, F8
Pathway figure: TCF11/Nrf1-Mediated Induction of Proteasome Expression Prevents Cytotoxicity by Rotenone
